Organism: Enterobacter agglomerans (Erwinia herbicola) (Pantoea agglomerans)

Sub-pathway: (4-hydroxyphenyl)pyruvate from prephenate (NAD(+) route)
Step 1 of 1: T-protein, gene tyrA, UniProt Q02287, EC 5.4.99.5, 1.3.1.12
  chorismate = prephenate [RHEA:13897]
  prephenate + NAD(+) = 3-(4-hydroxyphenyl)pyruvate + CO2 + NADH [RHEA:13869]
  Location: Cytoplasm

Pathway: L-tyrosine biosynthesis (amino-acid biosynthesis) in Enterobacter agglomerans (Erwinia herbicola) (Pantoea agglomerans).
